TEM1 (SGD:S000004529)
Organism: Saccharomyces cerevisiae S288C
Type: Gene Ontology causal activity model

Annotated activities:
- TEM1 has GTPase activity [PMID 12048186]
- TEM1 has GTPase activity; input BFA1; input BUB2 [PMID 25658911]
- TEM1 acts in positive regulation of signaling [PMID 32074005]
- TEM1 acts in mitotic spindle orientation checkpoint signaling [PMID 25658911]
- TEM1 acts in positive regulation of exit from mitosis [PMID 21321099]
- TEM1 acts in establishment of mitotic spindle localization [PMID 21937712]
- TEM1 acts in regulation of protein localization to mitotic spindle pole body (input CDC15) [PMID 25658911]
- TEM1 acts in negative regulation of protein localization to nucleolus (input CDC14) [PMID 10219244]
Other statements:
- TEM1 (located in spindle pole body) [PMID 19154724]